One subsystem of iCN718, a genome-scale metabolic model of Acinetobacter baumannii AYE: 18 reactions and 28 genes.

- 2 Hydantoin-propionate <-> 2 Imidazole-4-acetate + O2 in the cytosol. FBFMO, encoded by ABAYE_RS01180 or ABAYE_RS02690 or ABAYE_RS13050 or ABAYE_RS13085.
- ATP C10H12N5O13P3 + 5-Phospho-alpha-D-ribose 1-diphosphate -> Diphosphate + 1-(5-Phosphoribosyl)-ATP in the cytosol. ATP phosphoribosyltransferase (EC 2.4.2.17), encoded by ABAYE_RS12995 or ABAYE_RS15600.
- H2O + 1-(5-Phosphoribosyl)-ATP -> H+ + Diphosphate + 1-(5-Phosphoribosyl)-AMP in the cytosol. Phosphoribosyl-ATP pyrophosphatase (EC 3.6.1.31), encoded by ABAYE_RS17040.
- H2O + 1-(5-Phosphoribosyl)-AMP -> 1-(5-Phosphoribosyl)-5-[(5-phosphoribosylamino)methylideneamino]imidazole-4-carboxamide in the cytosol. Phosphoribosyl-AMP cyclohydrolase (EC 3.5.4.19), encoded by ABAYE_RS17040.
- 1-(5-Phosphoribosyl)-5-[(5-phosphoribosylamino)methylideneamino]imidazole-4-carboxamide -> 5-[(5-phospho-1-deoxyribulos-1-ylamino)methylideneamino]-1-(5-phosphoribosyl)imidazole-4-carboxamide in the cytosol. 1-(5-phosphoribosyl)-5-[(5-phosphoribosylamino)methylideneamino)imidazole-4-carboxamide isomerase (EC 5.3.1.16), encoded by ABAYE_RS01765.
- L-Glutamine + 5-[(5-phospho-1-deoxyribulos-1-ylamino)methylideneamino]-1-(5-phosphoribosyl)imidazole-4-carboxamide -> 5-Amino-1-(5-Phospho-D-ribosyl)imidazole-4-carboxamide + D-erythro-1-(Imidazol-4-yl)glycerol 3-phosphate + L-Glutamate + H+ in the cytosol. Imidazole-glycerol-3-phosphate synthase (EC 4.1.3.-, 2.4.2.-), encoded by ABAYE_RS01735 or ABAYE_RS01780.
- D-erythro-1-(Imidazol-4-yl)glycerol 3-phosphate -> H2O + 3-(Imidazol-4-yl)-2-oxopropyl phosphate in the cytosol. Imidazoleglycerol-phosphate dehydratase (EC 4.2.1.19), encoded by ABAYE_RS01785.
- L-Glutamate + 3-(Imidazol-4-yl)-2-oxopropyl phosphate -> 2-Oxoglutarate + L-Histidinol phosphate in the cytosol. Histidinol-phosphate transaminase (EC 2.6.1.9), encoded by ABAYE_RS15590.
- H2O + L-Histidinol phosphate -> L-Histidinol + Phosphate in the cytosol. Histidinol-phosphatase (EC 3.1.3.15), no gene assigned.
- H2O + L-Histidinol + 2 NAD+ -> 3 H+ + L-Histidine + 2 NADH in the cytosol. Histidinol dehydrogenase (EC 1.1.1.23), encoded by ABAYE_RS15595.
- 2 H+ + L-Histidine <-> CO2 + Histamine extracellular in the cytosol. Histidine decarboxylase (EC 4.1.1.22, 4.1.1.28), encoded by ABAYE_RS05930.
- S-Adenosyl-L-methionine + L-Histidine -> N pai Methyl L histidine C7H11N3O2 + S-Adenosyl-L-homocysteine + H+ in the cytosol. HnRNP arginine N methyltransferase (EC 2.1.1.-), encoded by ABAYE_RS03665 or ABAYE_RS12465 or ABAYE_RS12870 or ABAYE_RS13845 or ABAYE_RS14315.
- ATP C10H12N5O13P3 + L-Histidine + TRNA(His) -> AMP C10H12N5O7P + L-Histidyl-tRNA(His) + Diphosphate in the cytosol. Histidyl-tRNA synthetase (EC 6.1.1.21), encoded by ABAYE_RS16235.
- L-Histidine -> Ammonium + Urocanate in the cytosol. Histidase r (EC 4.3.1.3), encoded by ABAYE_RS00935.
- H2O + Urocanate -> 4-Imidazolone-5-propanoate in the cytosol. Urocanase (EC 4.2.1.49), encoded by ABAYE_RS00930.
- 4-Imidazolone-5-propanoate + H2O -> N-Formimidoyl-L-glutamate + H+ in the cytosol. Imidazolonepropionase (EC 3.5.2.7), encoded by ABAYE_RS00945.
- N-Formimidoyl-L-glutamate + H2O + H+ -> Formamide + L-Glutamate in the cytosol. Formimidoylglutamase (EC 3.5.3.8), encoded by ABAYE_RS00950.
- H2O + Imidazole-4-acetaldehyde + NAD+ -> 2 H+ + Imidazole-4-acetate + NADH in the cytosol. Imidazole acetaldeyde dehydrogenase (EC 1.2.1.3), encoded by ABAYE_RS05595 or ABAYE_RS07685 or ABAYE_RS11785 or ABAYE_RS14150.

Subsystem: Histidine metabolism